Pathway figure: MiR-144 regulates the signaling pathway of adipogenesis in pre-adipocytes
Paper: MiR-144-3p Targets FoxO1 to Reduce Its Regulation of Adiponectin and Promote Adipogenesis. Weimin Lin, et al. Front Genet. 2020;11:603144. PMC7767994, FIGURE 6
Candidate Homo sapiens genes, from OCR of the figure and alias matching: AGO2, FOXO1, ADIPOQ

Caption: MiR-144 regulates the signaling pathway of adipogenesis in pre-adipocytes. miR-144 targets FoxO1, thus reducing its expression and inhibiting its promotional effect on adiponectin, thereby alleviating the inhibitory effect of adiponectin on adipogenesis.
